POLR3H (polymerase (RNA) III (DNA directed) polypeptide H (22.9kD))
Signalling relations curated in SPIKE. Organism: Homo sapiens.

- Member of: RNA Polymerase III Holoenzyme (complex)